19-Hydroxytetrangulol (cpd09152) in ModelSEED biochemistry

formula C19H12O5, charge 0, mass 320.0; SMILES O=C1c2ccc3cc(CO)cc(O)c3c2C(=O)c2cccc(O)c21; InChIKey QPPVCGOBYRQSAG-UHFFFAOYSA-N

KEGG C12399

Formed in:
- Tetrangulol => 19-Hydroxytetrangulol (rxn04488)
- 19-Hydroxy-8-O-methyltetrangulol => 19-Hydroxytetrangulol (rxn04489)